A biochemical reaction

[Equation]
Adenosine + Orthophosphate <=> Adenine + alpha-D-Ribose 1-phosphate

[Compounds]
  Orthophosphate (C00009, H3PO4)
  Adenine (C00147, C5H5N5)
  Adenosine (C00212, C10H13N5O4)
  alpha-D-Ribose 1-phosphate (C00620, C5H11O8P)

[Substrate-product pairs]
  Adenine / Adenosine (RC00063)

[Pathways]
  Purine metabolism (map00230)
  Metabolic pathways (map01100)
  Nucleotide metabolism (map01232)

Name of this reaction: adenosine:phosphate alpha-D-ribosyltransferase
KEGG reaction R01561

[Enzymes]
  purine-nucleoside phosphorylase (EC 2.4.2.1)

[Orthologs]
  purine-nucleoside phosphorylase (punA, PNP, K03783): human PNP; budding yeast PNP1; E. coli xapA
  purine-nucleoside phosphorylase (deoD, K03784): E. coli deoD
  purine-nucleoside/S-methyl-5'-thioadenosine phosphorylase / adenosine deaminase (LACC1, yfiH, K05810): human LACC1; E. coli yfiH
  purine/pyrimidine-nucleoside phosphorylase (ppnP, K09913): E. coli ppnP

[Cross-references]
  RHEA: 27645
